CHRNA9 nAChR potassium channel activity. (Human)
GO-CAM causal activity model. Organism: Homo sapiens.

Activities:
1. acetylcholine-gated monoatomic cation-selective channel activity, enabled by CHRNA9 [GO_REF:0000024]
   potassium(1+) (located in extracellular region) => potassium(1+) (located in cytoplasm) [GO_REF:0000024]
   occurs in: plasma membrane (part of cochlea auditory hair cell) [PMID 25282151]
   part of: acetylcholine receptor signaling pathway [PMID 11752216]
   small-molecule activator (+): acetylcholine

Gene products: CHRNA9